Pathway: N-acetylneuraminate degradation
Organism: Malacoplasma penetrans (strain HF-2) (Mycoplasma penetrans)

Class: Amino-sugar metabolism

Sub-pathway: D-fructose 6-phosphate from N-acetylneuraminate
Step 3 of 5: N-acetylmannosamine-6-phosphate 2-epimerase, gene nanE (MYPE1740), UniProt Q8EWM9, EC 5.1.3.9
  an N-acyl-D-mannosamine 6-phosphate => an N-acyl-D-glucosamine 6-phosphate [RHEA:23932]
  aldehydo-N-acetyl-D-mannosamine 6-phosphate => N-acetyl-D-glucosamine 6-phosphate [RHEA:25257]
  Function: Epimerase involved in the degradation of sialic acid. Converts N-acetylmannosamine-6-phosphate (ManNAc-6-P) to N-acetylglucosamine-6-phosphate (GlcNAc-6-P).
  Evidence for the pathway: by sequence model
Step 5 of 5: Glucosamine-6-phosphate deaminase, gene nagB (MYPE1760), UniProt Q8EWM7, EC 3.5.99.6
  alpha-D-glucosamine 6-phosphate + H2O = beta-D-fructose 6-phosphate + NH4(+) [RHEA:12172]
  Evidence for the pathway: by sequence model
